A pathway curated in 2 organisms.

Sub-pathway: 5-valerolactone from cyclopentanol
Step 1 of 2:
- Cyclopentanol dehydrogenase (EC 1.1.1.163, 1.1.1.245), 2 proteins: cyclopentanol + NAD(+) = cyclopentanone + NADH + H(+); cyclohexanol + NAD(+) = cyclohexanone + NADH + H(+)
Step 2 of 2:
- Cyclopentanone 1,2-monooxygenase (EC 1.14.13.16), 1 protein: cyclopentanone + NADPH + O2 + H(+) = 5-valerolactone + NADP(+) + H2O

Pathway: cyclopentanol degradation (alcohol metabolism).
